A KEGG ortholog group

## Pathways
  Viral life cycle - HIV-1 (map03250)
  Virion - Human immunodeficiency virus (map03260)
  Cytokine-cytokine receptor interaction (map04060)
  Viral protein interaction with cytokine and cytokine receptor (map04061)
  Chemokine signaling pathway (map04062)
  Endocytosis (map04144)
  Toxoplasmosis (map05145)
  Human cytomegalovirus infection (map05163)
  Kaposi sarcoma-associated herpesvirus infection (map05167)
  Human immunodeficiency virus 1 infection (map05170)
  Viral carcinogenesis (map05203)

## Diseases
  Type 1 diabetes mellitus (H00408)
  Hepatitis C (H00413)
  West Nile fever (H01548)
  HIV infection (H01563)

## Functional classification
  KEGG Orthology (KO) > Brite Hierarchies > Protein families: signaling and cellular processes > G protein-coupled receptors
  KEGG Orthology (KO) > Brite Hierarchies > Protein families: signaling and cellular processes > Cytokine receptors
  KEGG Orthology (KO) > Brite Hierarchies > Protein families: signaling and cellular processes > CD molecules
  G protein-coupled receptors > Rhodopsin family > Chemokine > CC Chemokine
  Cytokine receptors > Chemokine receptors > CC Chemokine
  CD molecules > Proteins

Name of this ortholog: C-C chemokine receptor type 5
KEGG ortholog K04180
Symbol: CCR5, CD195

## Genes in model organisms
  Homo sapiens (human): CCR5
  Mus musculus (house mouse): Ccr5
  Rattus norvegicus (rat): Ccr5
  Danio rerio (zebrafish): ccr11.1, ccr2, 100005027, si:ch211-207g17.3

## Cross-references
  GO: 0016493

## References
  Samson M et al. Molecular cloning and functional expression of a new human CC-chemokine receptor gene. Biochemistry 35:3362-7 (1996) PMID:8639485
